Organism: Homo sapiens
Source: CollecTRI2
Regulator class: DNA-binding transcription factor
Content: signed links from curated resources and from text mining of abstracts (ExTRI2); counts in brackets are statements of an increase or a decrease

Activated targets (5):
- EGFR (epidermal growth factor receptor): ExTRI2; PMID 32019812
- CXCR4 (C-X-C motif chemokine receptor 4): ExTRI2; PMID 26195666
- AQP4 (aquaporin 4): ExTRI2; PMID 27788222
- MTOR (mechanistic target of rapamycin kinase): ExTRI2; PMID 21097843
- AKT1 (AKT serine/threonine kinase 1): ExTRI2 (2 up, 0 down); PMID 21097843

Targets with no sign in the literature, given a positive sign by the database's default rules (5):
- ALS2 (alsin Rho guanine nucleotide exchange factor ALS2): ExTRI2; PMID 31959474
- IL1B (interleukin 1 beta): ExTRI2; PMID 30962463
- KDR (kinase insert domain receptor): ExTRI2; PMID 22167188
- OPRM1 (opioid receptor mu 1): ExTRI2; PMID 16138080
- PDK1 (pyruvate dehydrogenase kinase 1): ExTRI2; PMID 21097843

Regulator: EEA1 (early endosome antigen 1)
